A compound

## Properties
- Formula: C27H31O16
- Exact mass: 611.1612
- Mol weight: 611.52

## Reactions
- Delphinidin 3-O-glucoside + UDP-L-rhamnose <=> this compound + UDP (R07903, EC 2.4.1.-)
- this compound <=> Delphinidin-3-(p-coumaroyl)-rutinoside-5-glucoside (R07904)

## Pathways
- Anthocyanin biosynthesis (map00942)

## Classification
- Lipids > PK  Polyketides > PK12 Flavonoids > PK1201 Anthocyanidins
- Phytochemical compounds > Flavonoids > Flavonoids > Anthocyanidins and anthocyanins
- Glycosides > O-glycosides > Anthocyanin glycosides > Glycosylated delphinidin
- Dietary phytochemicals [br08012.html] > Flavonoids

The compound described above: Delphinidin 3-O-rutinoside
KEGG compound C16315
Also called: Tulipanin

## Cross-references
- PubChem: 47205623
- ChEBI: 80441
- LIPIDMAPS: LMPK12010282
- NIKKAJI: J400.935E
